CACNA1E mutation
KEGG variant 777v1, Homo sapiens
Type: Gain of function
Gene: CACNA1E  voltage-dependent R-type calcium channel subunit alpha-1E isoform 1

Variations
  mutations; OmimVar: 601013

Networks
  Calcium signaling (nt06528)

Diseases
  Early infantile epileptic encephalopathy (H00606)

References
  Carvill GL. Calcium Channel Dysfunction in Epilepsy: Gain of CACNA1E. Epilepsy Curr 19:199-201 (2019) doi:10.1177/1535759719845324
